Transcriptional alterations in bladder epithelial cells in response to infection with different morphological states of uropathogenic Escherichia coli
Transcriptional alterations in bladder epithelial cells in response to infection with different morphological states of uropathogenic Escherichia coli. Katarina Persson, et al. Sci Rep. 2022;12:486. PMC8752619, F4

Pathway analysis showing upstream regulators associated with gene expression of (A) NLRP3 and (B) CXCL8. Red regulators are upregulated compared to unstimulated control cells while blue are downregulated. Red/orange lines indicate that the regulator leads to a predicted activation of gene expression while yellow lines indicate disagreement between the state of the upstream regulator and the predicted function. Grey lines indicate that no activation pattern can be predicted.

Possible Homo sapiens genes, matched automatically to the figure's text: ABRAXAS2, BHLHE40, TXNIP, MAVS, NLRP3, RORC, NR3C1, P2RX7
